Pathway figure: Establishment of 3HP production in A
Paper: Integration of Proteomics and Metabolomics Into the Design, Build, Test, Learn Cycle to Improve 3-Hydroxypropionic Acid Production in Aspergillus pseudoterreus. Kyle R. Pomraning, et al. Front Bioeng Biotechnol. 2021;9:603832. PMC8058442, FIGURE 1
Automatic matches of the figure's words to Homo sapiens gene names (unchecked): ENO2, ENO3, ENO1, ENO4, SERPINA1

Caption: Establishment of 3HP production in A. pseudoterreus. (A) Ideal carbon flux in a high theoretical yield (2 mol/mol) metabolic pathway for production of 3HP from sugar monomers. (B) The beta-alanine metabolic pathway to enable 3HP production was codon optimized for A. pseudoterreus and placed under the control of high expression promoters. The engineered pathway was targeted to the cis-aconitic acid decarboxylase (cad1) locus to disrupt the gene. 3HP, 3-hydroxypropionate; AAT, aspartate aminotransferase, Ala, alanine; ALT, alanine transaminase; αKg, alpha-ketoglutarate; Asp, Aspartate; βAla, beta-alanine; BcBAPAT, beta-alanine pyruvate aminotransferase; EcHPDH, 3-hydroxypropionate dehydrogenase; Glc, glucose; Glu, glutamate; Msa, malonate semialdehyde; Oaa, oxaloacetate; PYC, pyruvate carboxylase; Pyr, pyruvate; TcPAND, aspartate 1-decarboxylase.
